# isolithocholate:NADP+ 3-oxidoreductase
KEGG reaction R11146

Equation
Isolithocholate + NADP+ <=> 3-Oxo-5beta-cholanate + NADPH + H+

Compounds
  NADPH (C00005, C21H30N7O17P3)
  NADP+ (C00006, C21H29N7O17P3)
  H+ (C00080, H)
  3-Oxo-5beta-cholanate (C03070, C24H38O3)
  Isolithocholate (C17658, C24H40O3)

Substrate-product pairs
  NADPH / NADP+ (RC00001)
  3-Oxo-5beta-cholanate / Isolithocholate (RC00144)

Enzymes
  3beta-hydroxycholanate 3-dehydrogenase (NADP+) (EC 1.1.1.393)

Comment
  NAD+ (see R11144)

Cross-references
  RHEA: 47523
